# Prelingual Deafness
Organism: Homo sapiens
Source: DisGeNet, disease

Members (18):
1. AK2, BDNF, CACNA1D, CLDN14, ESPN, GJB2, GJB3, JAG1, MITF, OTOF, PAX3, PCDH15, PJVK, POLD1, SERAC1, SLC26A5, SMAD4, TMTC2